SBML model, repository cristian11fg/cellcollective-boolean-reduction: Signaling Pathway for Butanol Production in Clostridium beijerinckii NRRL B-598

Publication: PMID 29843608, PMID 30718562

Compartments: extracellular; cytosol

Species
- sigA: symbol S_7; in extracellular; fixed. σ factor; family sigma 70; GenBank locus tag in reference sequence NZ_CP011966.2: X276_22455
- glucose: symbol S_11; in extracellular; fixed
- PTS: symbol S_14; in extracellular; fixed. PTS converts carbohydrates into phosphoesters; containing genes: ptsI, ptsH, hprK, manIIAB, manIIC (X276_23240, X276_02985), manIID (X276_23235, X276_02990), manIIB, manIIA
- spoIIE: symbol S_15; in extracellular; fixed
- NAD(P)H: symbol S_30; in extracellular; fixed
- NADH: symbol S_34; in extracellular; fixed
- phosphorylation: symbol S_37; in extracellular; fixed
- Rnf: symbol S_1; in cytosol; initial 0; levels 0-1; fixed. complex of genes: X276_14415, 14410, 14405, 14400, 14395, 14390, 14385
- pfk: symbol S_2; in cytosol; initial 0; levels 0-1; fixed. 6-phosphofructokinase; X276_01370
- acetone: symbol S_3; in cytosol; initial 0; levels 0-1
- sigF: symbol S_4; in cytosol; initial 0; levels 0-1. sporulation sigma factor SigF; GenBank locus tag in reference sequence NZ_CP011966.2: X276_22650
- acetaldehyde: symbol S_5; in cytosol; initial 0; levels 0-1
- sigK: symbol S_6; in cytosol; initial 0; levels 0-1. GenBank locus tag in reference sequence NZ_CP011966.2: X276_20950
- hbd: symbol S_8; in cytosol; initial 0; levels 0-1. 3-hydroxybutyryl-CoA dehydrogenase; K00074; KEGG: Cbei_0325
- ctfA: symbol S_9; in cytosol; initial 0; levels 0-1. CoA transferase subunit A; part of the sol operon; KEGG: Cbei_3833, Cbei_2654
- crt: symbol S_10; in cytosol; initial 0; levels 0-1. enoyl-CoA hydratase; K01715; KEGG: Cbei_0322
- lactate: symbol S_12; in cytosol; initial 0; levels 0-1. Lactate production occurs only when ferredoxin and hydrogenase level is reduced
- pyk: symbol S_13; in cytosol; initial 0; levels 0-1. pyruvate kinase; X276_01375
- ack: symbol S_16; in cytosol; initial 0; levels 0-1. acetate kinase; X276_20705; Cbei_1165
- butyrate: symbol S_17; in cytosol; initial 0; levels 0-1. n-butanoate https://biocyc.org/META/NEW-IMAGE?type=PATHWAY&object=PWY-6594
- spoIIA+p: symbol S_18; in cytosol; initial 0; levels 0-1. phosphorylaion spoIIA by spoIIAB
- spo0A+p: symbol S_19; in cytosol; initial 0; levels 0-1. phosphorylated sporulation stage 0 transcription factor.
- ald: symbol S_20; in cytosol; initial 0; levels 0-1. aldehyde dehydrogenase, butanol (solvent) producer; part of the sol operon. GenBank locus tag in reference sequence NZ_CP011966.2: X276_RS20360; KEGG: Cbei_3832; key enzyme in the formation of butyraldehyde from butyryl-CoA; corresponding to adhE1 in C. acetobutylicum
- EtfAB: symbol S_21; in cytosol; initial 0; levels 0-1. electron-transferring flavoprotein complex
- spo0A: symbol S_22; in cytosol; initial 0; levels 0-1. sporulation stage 0 transcription factor. GenBank locus tag in reference sequence NZ_CP011966.2: X276_RS08400
- pta: symbol S_23; in cytosol; initial 0; levels 0-1. Phosphate acetyltransferase; X276_20710; Cbei_1164
- adhB: symbol S_24; in cytosol; initial 0; levels 0-1. alcohol dehydrogenase B; KEGG: Cbei_1722
- bcd: symbol S_25; in cytosol; initial 0; levels 0-1. butyryl-CoA dehydrogenase; K00248 ; KEGG: Cbei_0322
- ctfB: symbol S_26; in cytosol; initial 0; levels 0-1. scoB; CoA transferase subunit B; part of the sol operon; K01029; KEGG: Cbei_3834, Cbei_2653
- butyric acid: symbol S_27; in cytosol; initial 0; levels 0-1
- ethanol: symbol S_28; in cytosol; initial 0; levels 0-1
- acetoacetyl-CoA: symbol S_29; in cytosol; initial 0; levels 0-1
- sporulation: symbol S_31; in cytosol; initial 0; levels 0-1
- sigE: symbol S_32; in cytosol; initial 0; levels 0-1. sporulation sigma factor SigE
- ptb: symbol S_33; in cytosol; initial 0; levels 0-1. phosphate butyryltransferase; GenBank locus tag in reference sequence NZ_CP011966.2: X276_25645; Cbei_4899
- pyruvate: symbol S_35; in cytosol; initial 0; levels 0-1. Pyruvate is the product of glucose. Solvents (ABE) inhibit glucose uptake (due to the restriction of CellCollective inhibition of pyruvate instead of glucose)
- adhA: symbol S_36; in cytosol; initial 0; levels 0-1. alcohol dehydrogenase A; KEGG: Cbei_2181
- acetyl-CoA: symbol S_38; in cytosol; initial 0; levels 0-1
- bdhAB: symbol S_39; in cytosol; initial 0; levels 0-1. butanol dehydrogenase; K00100 Source: https://www.genome.jp/kegg-bin/show_pathway?org_name=cbe&mapno=00650&mapscale=1.0&show_description=hide
- lactic acid: symbol S_40; in cytosol; initial 0; levels 0-1
- acetic acid: symbol S_41; in cytosol; initial 0; levels 0-1
- ferredoxin: symbol S_42; in cytosol; initial 0; levels 0-1
- spoIIAB: symbol S_43; in cytosol; initial 0; levels 0-1. anti-sigma F factor; Cbei_0813; GenBank locus tag in reference sequence NZ_CP011966.2: X276_22655
- gap-pgk-tpi-pgm- X276_23705-eno: symbol S_44; in cytosol; initial 0; levels 0-1; fixed. Genes for the enzymes involved in the subsequent C-3 part of glycolysis
- pfo: symbol S_45; in cytosol; initial 0; levels 0-1; fixed. pyruvate:ferredoxin (flavodoxin) oxidoreductase; GenBank locus tag in reference sequence NZ_CP011966.2: X276_03990; KEGG: Cbei_4318 (99% identity)
- sigG: symbol S_46; in cytosol; initial 0; levels 0-1. GenBank locus tag in reference sequence NZ_CP011966.2: X276_20920
- acetyl-p: symbol S_47; in cytosol; initial 0; levels 0-1
- butyryl-CoA: symbol S_48; in cytosol; initial 0; levels 0-1. butanoyl-CoA
- thlA: symbol S_49; in cytosol; initial 0; levels 0-1. thiolase, acetyl-CoA acetyltransferase; K00626; KEGG: Cbei_0411
- crotonoyl-CoA: symbol S_50; in cytosol; initial 0; levels 0-1
- butyryl-p: symbol S_51; in cytosol; initial 0; levels 0-1. Butyryl phosphate
- AbrB: symbol S_52; in cytosol; initial 0; levels 0-1. GenBank locus tag in reference sequence NZ_CP011966.2: X276_01205
- buk1: symbol S_53; in cytosol; initial 0; levels 0-1. Butyrate (acid) producer. GenBank locus tag in reference sequence NZ_CP011966.2: X276_RS01200; KEGG: Cbei_0204, Cbei_4006, Cbei_4609
- cell membrane: symbol S_54; in cytosol; initial 0; levels 0-1. It seemed that butanol could disrupt fluidity and function of the cell membrane. Destroyed cell membrane causes cell death
- butanol: symbol S_55; in cytosol; initial 0; levels 0-1
- 3-hydroxybutyryl-CoA: symbol S_56; in cytosol; initial 0; levels 0-1
- acetoacetate: symbol S_57; in cytosol; initial 0; levels 0-1
- pgi: symbol S_58; in cytosol; initial 0; levels 0-1; fixed. Gene encodes a member of the glucose phosphate isomerase protein family. X276_25070
- sigH: symbol S_59; in cytosol; initial 0; levels 0-1
- butanal: symbol S_60; in cytosol; initial 0; levels 0-1. Butyralaldehyde
- glucose + PTS: symbol S_61; in cytosol; initial 0; levels 0-1
- adc: symbol S_62; in cytosol; initial 0; levels 0-1. acetoacetate decarboxylase; part of the sol operon; KEGG: Cbei_3835
- spoIIAB+p: symbol S_63; in cytosol; initial 0; levels 0-1
- acetate: symbol S_64; in cytosol; initial 0; levels 0-1. https://biocyc.org/META/NEW-IMAGE?type=PATHWAY&object=PWY-6594
- spoIIAA: symbol S_65; in cytosol; initial 0; levels 0-1. GenBank locus tag in reference sequence NZ_CP011966.2: X276_22660 spoIIAA is dephophorylated by SPOIIAB -> unfunction; spoIIE phosphorylates spoIIAA and spoIIAA inactivated spoIIAB
- fba: symbol S_66; in cytosol; initial 0; levels 0-1; fixed. fructose bisphosphate aldolase; X276_17335 and X276_11155; KEGG: Cbei_1903

Logical rules
- acetone: level 1 if S_62 = 1 and not (S_31 = 1) or S_57 = 1 and not (S_31 = 1); otherwise 0
   inputs: sporulation (inhibits), adc (activates), acetoacetate (activates)
- sigF: level 1 if S_59 = 1 and not (S_43 = 1 and not (S_15 = 1)) or S_15 = 1 and not (S_43 = 1 and not (S_15 = 1)); otherwise 0
   inputs: spoIIAB (inhibits), spoIIE (dual effect), sigH (activates)
- acetaldehyde: level 1 if S_20 = 1 or S_38 = 1; otherwise 0
   inputs: acetyl-CoA (activates), ald (activates)
- sigK: level 1 if S_46 = 1; otherwise 0
   inputs: sigG (activates)
- hbd: level 1 if not (S_19 = 1 or S_31 = 1); otherwise 0
   inputs: sporulation (inhibits), spo0A+p (inhibits)
- ctfA: level 1 if S_19 = 1; otherwise 0
   inputs: spo0A+p (activates)
- crt: level 1 if not (S_31 = 1 or S_19 = 1); otherwise 0
   inputs: sporulation (inhibits), spo0A+p (inhibits)
- lactate: level 1 if S_35 = 1 and not (S_42 = 1); otherwise 0
   inputs: ferredoxin (inhibits), pyruvate (activates)
- pyk: level 1 if S_2 = 1; otherwise 0
   inputs: pfk (activates)
- ack: level 1 if not (S_19 = 1 or S_31 = 1); otherwise 0
   inputs: spo0A+p (inhibits), sporulation (inhibits)
- butyrate: level 1 if S_61 = 1 and not (S_17 = 1) or S_33 = 1 and not (S_17 = 1) or S_53 = 1 and not (S_17 = 1); otherwise 0
   inputs: ptb (activates), buk1 (activates), glucose + PTS (activates), butyrate (inhibits)
- spoIIA+p: level 1 if S_43 = 1 and S_65 = 1; otherwise 0
   inputs: spoIIAA (activates), spoIIAB (activates)
- spo0A+p: level 1 if S_37 = 1 and S_22 = 1 and not (S_31 = 1) or S_7 = 1 and S_22 = 1 and S_37 = 1 and not (S_31 = 1) or S_22 = 1 and S_37 = 1 and not (S_31 = 1); otherwise 0
   inputs: sporulation (inhibits), spo0A (activates), sigA (activates), phosphorylation (activates)
- ald: level 1 if S_19 = 1 or S_6 = 1; otherwise 0
   inputs: sigK (activates), spo0A+p (activates)
- EtfAB: level 1 if S_34 = 1; otherwise 0
   inputs: NADH (activates)
- spo0A: level 1 if S_19 = 1 or S_6 = 1; otherwise 0
   inputs: sigK (activates), spo0A+p (activates)
- pta: level 1 if not (S_19 = 1 or S_31 = 1); otherwise 0
   inputs: spo0A+p (inhibits), sporulation (inhibits)
- adhB: level 1 if S_19 = 1; otherwise 0
   inputs: spo0A+p (activates)
- bcd: level 1 if not (S_19 = 1 or S_31 = 1); otherwise 0
   inputs: spo0A+p (inhibits), sporulation (inhibits)
- ctfB: level 1 if S_19 = 1; otherwise 0
   inputs: spo0A+p (activates)
- butyric acid: level 1 if S_51 = 1 and S_17 = 1 and not (S_31 = 1); otherwise 0
   inputs: sporulation (inhibits), butyrate (activates), butyryl-p (activates)
- ethanol: level 1 if S_36 = 1 and not (S_31 = 1 or S_20 = 1) or S_24 = 1 and not (S_31 = 1 or S_20 = 1) or S_5 = 1 and not (S_31 = 1 or S_20 = 1); otherwise 0
   inputs: sporulation (inhibits), adhA (activates), acetaldehyde (activates), ald (inhibits), adhB (activates)
- acetoacetyl-CoA: level 1 if S_26 = 1 or S_49 = 1 or S_38 = 1 or S_8 = 1; otherwise 0
   inputs: hbd (activates), acetyl-CoA (activates), ctfB (activates), thlA (activates)
- sporulation: level 1 if S_46 = 1 and not (S_54 = 1) and S_7 = 1 or S_32 = 1 and not (S_54 = 1) and S_7 = 1 or S_19 = 1 and not (S_54 = 1) or S_6 = 1 and not (S_54 = 1) and S_7 = 1 or S_59 = 1 and not (S_54 = 1); otherwise 0
   inputs: sigK (activates), sigG (activates), spo0A+p (activates), sigE (activates), cell membrane (inhibits), sigA (activates), sigH (activates)
- sigE: level 1 if S_4 = 1 or S_19 = 1; otherwise 0
   inputs: spo0A+p (activates), sigF (activates)
- ptb: level 1 if not (S_19 = 1 or S_31 = 1); otherwise 0
   inputs: spo0A+p (inhibits), sporulation (inhibits)
- pyruvate: level 1 if S_66 = 1 or S_13 = 1 or S_58 = 1 or S_61 = 1 or S_44 = 1; otherwise 0
   inputs: pyk (activates), glucose + PTS (activates), fba (activates), pgi (activates), gap-pgk-tpi-pgm- X276_23705-eno (activates)
- adhA: level 1 if S_19 = 1; otherwise 0
   inputs: spo0A+p (activates)
- acetyl-CoA: level 1 if S_64 = 1 and S_29 = 1 or S_35 = 1 or S_45 = 1 or S_49 = 1; otherwise 0
   inputs: acetoacetyl-CoA (activates), pyruvate (activates), pfo (activates), thlA (activates), acetate (activates)
- bdhAB: level 1 if S_19 = 1; otherwise 0
   inputs: spo0A+p (activates)
- lactic acid: level 1 if S_12 = 1 and not (S_31 = 1); otherwise 0
   inputs: sporulation (inhibits), lactate (activates)
- acetic acid: level 1 if S_47 = 1 and S_64 = 1 and not (S_31 = 1); otherwise 0
   inputs: sporulation (inhibits), acetyl-p (activates), acetate (activates)
- ferredoxin: level 1 if S_1 = 1; otherwise 0
   inputs: Rnf (activates), EtfAB (inhibits)
- spoIIAB: level 1 if S_19 = 1 and S_59 = 1 and not (S_65 = 1 and S_15 = 1); otherwise 0
   inputs: spoIIAA (inhibits), spo0A+p (activates), spoIIE (activates), sigH (activates)
- sigG: level 1 if S_32 = 1; otherwise 0
   inputs: sigE (activates)
- acetyl-p: level 1 if S_38 = 1; otherwise 0
   inputs: acetyl-CoA (activates)
- butyryl-CoA: level 1 if S_50 = 1 or S_20 = 1 or S_25 = 1 or S_17 = 1 and S_29 = 1 or S_21 = 1; otherwise 0
   inputs: acetoacetyl-CoA (activates), crotonoyl-CoA (activates), butyrate (activates), bcd (activates), ald (activates), EtfAB (activates)
- thlA: level 1 if S_19 = 1; otherwise 0
   inputs: spo0A+p (activates), butyryl-CoA (inhibits)
- crotonoyl-CoA: level 1 if S_42 = 1 or S_10 = 1 or S_56 = 1; otherwise 0
   inputs: 3-hydroxybutyryl-CoA (activates), ferredoxin (activates), crt (activates)
- butyryl-p: level 1 if S_48 = 1; otherwise 0
   inputs: butyryl-CoA (activates)
- AbrB: level 1 if not (S_19 = 1); otherwise 0
   inputs: spo0A+p (inhibits)
- buk1: level 1 if not (S_31 = 1 or S_19 = 1); otherwise 0
   inputs: sporulation (inhibits), spo0A+p (inhibits)
- cell membrane: level 1 if S_17 = 1 and not (S_3 = 1 or S_28 = 1) or S_11 = 1 and not (S_3 = 1 or S_55 = 1 or S_28 = 1); otherwise 0
   inputs: butyrate (activates), ethanol (inhibits), glucose (activates), butanol (inhibits), acetone (inhibits)
- butanol: level 1 if S_36 = 1 and not (S_31 = 1) or S_24 = 1 and not (S_31 = 1) or S_30 = 1 and not (S_31 = 1) or S_60 = 1 and not (S_31 = 1) or S_39 = 1 and not (S_31 = 1); otherwise 0
   inputs: sporulation (inhibits), adhA (activates), butanal (activates), NAD(P)H (activates), bdhAB (activates), adhB (activates)
- 3-hydroxybutyryl-CoA: level 1 if S_10 = 1 or S_8 = 1 or S_29 = 1; otherwise 0
   inputs: acetoacetyl-CoA (activates), crt (activates), hbd (activates)
- acetoacetate: level 1 if S_29 = 1 or S_26 = 1 or S_9 = 1; otherwise 0
   inputs: acetoacetyl-CoA (activates), ctfA (activates), ctfB (activates)
- sigH: level 1 if S_7 = 1; otherwise 0
   inputs: AbrB (inhibits), sigA (activates)
- butanal: level 1 if S_48 = 1 or S_20 = 1 or S_39 = 1; otherwise 0
   inputs: bdhAB (activates), ald (activates), butyryl-CoA (activates)
- glucose + PTS: level 1 if S_14 = 1 and S_11 = 1 and S_54 = 1 and not (S_31 = 1 and not (S_54 = 1)) or S_11 = 1 and S_14 = 1 and S_54 = 1 and not (S_31 = 1 and not (S_54 = 1)); otherwise 0
   inputs: PTS (activates), sporulation (inhibits), glucose (activates), cell membrane (dual effect)
- adc: level 1 if S_19 = 1; otherwise 0
   inputs: spo0A+p (activates)
- spoIIAB+p: level 1 if S_43 = 1 and S_37 = 1 or S_37 = 1 and S_43 = 1; otherwise 0
   inputs: spoIIAB (activates), phosphorylation (activates)
- acetate: level 1 if S_16 = 1 or S_23 = 1 and S_3 = 1 or S_61 = 1 and S_3 = 1; otherwise 0
   inputs: ack (activates), pta (activates), glucose + PTS (activates), acetone (activates)
- spoIIAA: level 1 if S_15 = 1 or S_19 = 1 and S_59 = 1; otherwise 0
   inputs: spo0A+p (activates), spoIIE (activates), sigH (activates)